A human signalling or metabolic network element (an asterisk marks a variant)

Definition
KITLG -> KIT -> PI3K -> PIP3 -> AKT -> MTOR -> S6K

Steps
1. KITLG activates KIT.
2. KIT activates PI3K (PIK3CA, PIK3CB, PIK3CD).
3. PI3K leads to PIP3 (Phosphatidylinositol-3, 4, 5-trisphosphate).
4. PIP3 activates AKT (AKT1, AKT2, AKT3).
5. AKT activates MTOR.
6. MTOR activates S6K (RPS6KB1, RPS6KB2).

Metabolites
  Phosphatidylinositol-3,4,5-trisphosphate (C05981)

Genes
  KITLG; KIT ligand (GeneID 4254)
  KIT; KIT proto-oncogene receptor tyrosine kinase (GeneID 3815)
  PIK3CA; phosphatidylinositol-4,5-bisphosphate 3-kinase catalytic subunit alpha (GeneID 5290)
  PIK3CB; phosphatidylinositol-4,5-bisphosphate 3-kinase catalytic subunit beta (GeneID 5291)
  PIK3CD; phosphatidylinositol-4,5-bisphosphate 3-kinase catalytic subunit delta (GeneID 5293)
  AKT1; AKT serine/threonine kinase 1 (GeneID 207)
  AKT2; AKT serine/threonine kinase 2 (GeneID 208)
  AKT3; AKT serine/threonine kinase 3 (GeneID 10000)
  MTOR; mechanistic target of rapamycin (GeneID 2475)
  RPS6KB1; ribosomal protein S6 kinase B1 (GeneID 6198)
  RPS6KB2; ribosomal protein S6 kinase B2 (GeneID 6199)

This network is KITLG-KIT-PI3K signaling pathway.
KEGG network element N00045, Homo sapiens
Type: Reference

Network maps
  Acute myeloid leukemia (nt06275)
  PI3K signaling (cancer) (nt06214)

Pathways
  PI3K-Akt signaling pathway (hsa04151)

References
  Mithraprabhu S and Loveland KL. Control of KIT signalling in male germ cells: what can we learn from other systems? Reproduction 138:743-57 (2009) doi:10.1530/REP-08-0537
  Draber P et al. Signal transduction and chemotaxis in mast cells. Eur J Pharmacol 778:11-23 (2016) doi:10.1016/j.ejphar.2015.02.057
